References for The Ca2+-dependent Phospholipid Scramblase (Scramblase) Family (TC 9.A.36)

Bartoš, L., I. Kabelka, and R. Vácha. (2021). Enhanced translocation of amphiphilic peptides across membranes by transmembrane proteins. Biophys. J. [Epub: Ahead of Print]
Francis, V.G., A.M. Mohammed, G.K. Aradhyam, and S.N. Gummadi. (2013). The single C-terminal helix of human phospholipid scramblase 1 is required for membrane insertion and scrambling activity. FEBS J. 280: 2855-2869.
Nakao, H. and M. Nakano. (2022). Flip-Flop Promotion Mechanisms by Model Transmembrane Peptides. Chem Pharm Bull (Tokyo) 70: 519-523.
Pomorski, T. and A.K. Menon. (2006). Lipid flippases and their biological functions. Cell Mol. Life Sci. 63: 2908-2921.
Posada IM., Busto JV., Goni FM. and Alonso A. (2014). Membrane binding and insertion of the predicted transmembrane domain of human scramblase 1. Biochim Biophys Acta. 1838(1 Pt B):388-97.
Posada, I.M., J. Fantini, F.X. Contreras, F. Barrantes, A. Alonso, and F.M. Goñi. (2014). A cholesterol recognition motif in human phospholipid scramblase 1. Biophys. J. 107: 1383-1392.
Sahu, S.K., S.N. Gummadi, N. Manoj, and G.K. Aradhyam. (2007). Phospholipid scramblases: an overview. Arch Biochem Biophys 462: 103-114.
Shabbar, M., J.A. Manning, Y. Lim, S.S. Shah, D. Sinha, A. Nikolic, J.J. Sandow, and S. Kumar. (2025). Phospholipid scramblase 1 (PLSCR1) is a novel substrate of NEDD4-2 (NEDD4L) mediated ubiquitination. Cell Death Discov 11: 393.
Sivagnanam, U., S.K. Palanirajan, and S.N. Gummadi. (2017). The role of human phospholipid scramblases in apoptosis: An overview. Biochim. Biophys. Acta. 1864: 2261-2271.
Vinnakota, J.M. and S.N. Gummadi. (2016). Snail represses the expression of human phospholipid scramblase 4 gene. Gene. [Epub: Ahead of Print]
Wiedmer, T., Q. Zhou, D.Y. Kwoh, and P.J. Sims. (2000). Identification of three new members of the phospholipid scramblase gene family. Biochim. Biophys. Acta. 1467: 244-253.